Relations of Homo sapiens CPLX3 in Comparative Toxicogenomics Database, through Pathway Commons
Pathway Commons computed the links between genes from records about chemicals. Many just mean that two genes share a chemical or a treatment in the cited papers.

CPLX3 has its state changed by OGA.
CPLX3 is affected by 17alpha-ethynylestradiol [PMID 18936297, 23129252]; 17beta-estradiol [PMID 31614463]; Lactic Acid [PMID 30851411]; N(alpha)-methyl-L-tryptophan [PMID 31054353]; N-methyl-4-phenylpyridinium [PMID 24810058]; Resveratrol [PMID 23557933]; all-trans-retinoic acid [PMID 23724009]; atrazine [PMID 22378314]; benzo[a]pyrene [PMID 27901495]; enzyme inhibitor [PMID 23301498]; thalidomide [PMID 32756504]; valproic acid [PMID 29154799].